MIGA1: pathway-derived functional interactions
Reactome functional interaction network. Organism: Homo sapiens.

MIGA1 acts on [activation] PLD6.
MIGA1 is functionally linked, without direction, to [same complex] MIGA2.